6-amino-N-cyclohexyl-N,3-dimethylthiazolo(3,2-a)benzimidazole-2-carboxamide
Mus musculus, Comparative Toxicogenomics Database, MeSH C505455

Interactions in context:
- 6-amino-N-cyclohexyl-N,3-dimethylthiazolo(3,2-a)benzimidazole-2-carboxamide binds to and results in decreased activity of GRM1 protein (PMID 15976016)
